MNXR119921: reaction in the MetaNetX namespace

Reaction: prochaetoglobosin I (MNXM1100645) + 2 a reduced flavin (MNXM728238) + 2 O2 (MNXM735438) = cytoglobosin D (MNXM1100892) + 2 an oxidized flavin (MNXM729100) + 2 H2O (WATER)
Not balanced or not checked.
Compounds:
- prochaetoglobosin I (MNXM1100645; metacycM:CPD-17428), C32H38N2O2, charge 0, SMILES CC1=C[C@@H]2/C=C/C[C@H](C)/C=C(\C)CC/C=C/C(=O)[C@]23C(=O)N[C@@H](CC2=CNC4=CC=CC=C24)[C@@H]3[C@@H]1C
- a reduced flavin (MNXM728238; chebi:62787), C12H11N4O2*, charge 0, SMILES [*]N1C2=CC(C)=C(C)C=C2NC2=C1NC(=O)NC2=O
- O2 (MNXM735438; chebi:15379), O2, charge 0, SMILES O=O
- cytoglobosin D (MNXM1100892; metacycM:CPD-17429), C32H38N2O4, charge 0, SMILES CC1=C[C@@H]2/C=C/C[C@H](C)/C=C(\C)[C@@H](O)[C@@H](O)/C=C/C(=O)[C@]23C(=O)N[C@@H](CC2=CNC4=CC=CC=C24)[C@@H]3[C@@H]1C
- an oxidized flavin (MNXM729100; chebi:60531), C12H8N4O2*, charge -1, SMILES [*]N1C2=CC(C)=C(C)C=C2N=C2C(=O)[N-]C(=O)N=C21
- H2O (WATER; mnx:WATER), H2O, charge 0, SMILES [H]O[H]
EC numbers: 1.14.14

The same reaction in each source database:
- MetaCyc RXN-16182: prochaetoglobosin I + 2 dioxygen + 2 a reduced [NADPH-hemoprotein reductase] => cytoglobosin D + 2 an oxidized [NADPH-hemoprotein reductase] + 2 H2O
